Ucp3 (MGI:MGI:1099787)
Organism: Mus musculus
Type: Gene Ontology causal activity model

Annotated activities:
- Ucp3 acts causally upstream of or within fatty acid metabolic process [mutant phenotype: PMID 10748196]
- Ucp3 acts causally upstream of or within response to superoxide [mutant phenotype: PMID 11780125]
- Ucp3 has oxidative phosphorylation uncoupler activity [mutant phenotype: PMID 10748195]
Other statements:
- Ucp3 (located in mitochondrion (part of brain)) [high throughput direct assay: PMID 14651853]
- Ucp3 (located in mitochondrion (part of liver)) [high throughput direct assay: PMID 14651853]
- Ucp3 (located in mitochondrion (part of metanephros)) [high throughput direct assay: PMID 14651853]
- Ucp3 (located in mitochondrion (part of skeletal musculature; part of cell of skeletal muscle)) [mutant phenotype: PMID 11707458]
- Ucp3 (located in mitochondrion) [high throughput direct assay: PMID 18614015]